Organism: Homo sapiens
Source: HPA subcellular, main location

Members (2):
- FHIT, GINM1

Category: Nucleoli fibrillar center;Plasma membrane